LRFN2
Organism: Homo sapiens
Protein name: Leucine-rich repeat and fibronectin type-III domain-containing protein 2

Receptors in cell-cell communication lists:
PTPRD (Receptor-type tyrosine-protein phosphatase delta): listed by ICELLNET v2; Cell adhesion; PMID 32822567
PTPRF (Receptor-type tyrosine-protein phosphatase F): listed by ICELLNET v2; Cell adhesion; PMID 32822567
PTPRS (Receptor-type tyrosine-protein phosphatase S): listed by ICELLNET v2; Cell adhesion; PMID 32822567